Text mining of the figure suggests these Homo sapiens genes: METTL3, SLC7A5, SLC1A5, SORD, STAT3, KHK, TIGAR, NAMPT, MTOR, ALDOA, SMAD3, SMAD2, GAPDH, ULK1, HMGCR, LDHA, BAX, SOCS3, TBK1, CGAS

Caption: EV-mediated metabolic regulatory network in the lung cancer microenvironment. This schematic illustrates the multidimensional regulatory roles of EVs derived from tumor cells, immune cells, and stromal cells in driving the metabolic reprogramming that defines the TME. These EVs function as pivotal intercellular messengers, transferring a heterogeneous cargo of bioactive molecules—including miRNAs, lncRNAs, circRNAs, functional proteins, and metabolites—to recipient cells within the TME. By delivering this molecular cargo, EVs intricately modulate core metabolic pathways essential for tumor survival and progression, such as glycolysis (regulating glucose uptake via GLUT1/GLUT4, HK activity, and lactate secretion through LDHA), lipid metabolism (spanning fatty acid synthesis, β-oxidation, and cholesterol/lipogenesis pathways orchestrated by SREBP and GLS1), and amino acid metabolism (with glutamine utilization via SLC7A5/SLC1A5 and c-Myc-dependent regulation as central nodes). Beyond these core pathways, the figure also delineates EV-mediated regulation of complementary cellular processes: pH homeostasis (via CA and the sodium-hydrogen exchanger NHE1), redox balance (through modulation of the NADPH/NADH ratio by NAMPT and nicotinamide), and autophagy (governed by mTOR, ULK1, and the LKB1-AMPK signaling axis). Visually, the schematic utilizes distinct elements-color-coded molecular categories (e.g., RNA, protein, metabolite), directional arrows denoting regulatory directionality, and annotations for canonical signaling cascades (e.g., Ras-PI3K-AKT, LKB1-AMPK, and c-Myc-driven transcriptional programs)-to clarify the intricate crosstalk between EVs cargo, recipient cell metabolic rewiring, and TME remodeling. Together, this representation highlights how EV-mediated molecular transfer reshapes metabolic networks to sustain tumor growth, evade immune detection, and adapt to the nutrient-deprived, hypoxic conditions of the TME, thereby underscoring the therapeutic potential of targeting EV-driven metabolic crosstalk. GLUT1/4, Glucose Transporter 1/4; HK, Hexokinase; LDHA, Lactate Dehydrogenase A; SREBP, Sterol Regulatory Element-Binding Protein; GLS1, Glutaminase 1; SLC7A5/1A5, Solute Carrier Family 7 Member 5/1 Member 5; c-Myc, Cellular Myelocytomatosis Oncogene; CA, Carbonic Anhydrase; NHE1, Sodium-Hydrogen Exchanger 1; NADPH/NADH, Nicotinamide Adenine Dinucleotide Phosphate/Nicotinamide Adenine Dinucleotide; NAMPT, Nicotinamide Phosphoribosyltransferase; ULK1, Unc-51 Like Autophagy Activating Kinase 1; LKB1-AMPK, Liver Kinase B1-AMP-activated Protein Kinase
Paper: Nanomedicine novel strategies: deciphering the EV-metabolic axis as a natural nanocarrier network in lung cancer progression and cachexia. Xinxin Zhao, et al. J Nanobiotechnology. 2026;24(NA). PMC13200484, F3
Pathway figure: EV-mediated metabolic regulatory network in the lung cancer microenvironment
